CACNA2D1 (Homo sapiens): relations recorded in Comparative Toxicogenomics Database
This database curates links between chemicals and genes. Its gene-to-gene pairs are inferred by rule, often only because both genes are linked to the same chemical, so the cited papers may not show a direct effect.

CACNA2D1 has its expression controlled by NOG [PMID 27188386].
CACNA2D1 is affected by Arsenic Trioxide [PMID 20458559]; Bisphenol B [PMID 34186270]; Nor-9-carboxy-delta9-THC [PMID 30521419]; O-methyleugenol [PMID 32234424]; aflatoxin B1 [PMID 27153756, 28458013]; aristolochic acid A [PMID 33212167]; asbestos [PMID 22398240]; benzo[a]pyrene [PMID 27901495]; bisphenol A [PMID 28505145, 31601247]; bisphenol F [PMID 34186270]; butanal [PMID 26079696]; chenodeoxycholic acid [PMID 33819548]; cisplatin [PMID 27392435]; copper(II) sulfate [PMID 19549813]; cyclosporin A [PMID 33819548]; deoxycholic acid [PMID 33819548]; dorsomorphin [PMID 27188386]; entinostat [PMID 26272509, 27188386]; glycochenodeoxycholic acid [PMID 33819548]; glycocholic acid [PMID 33819548]; glycodeoxycholic acid [PMID 33819548]; lead(0) [PMID 19921347]; nefazodone [PMID 33819548]; nitrogen dioxide [PMID 28843141]; oxybenzone [PMID 36581016].
CACNA2D1 is affected by panobinostat [PMID 26272509, 27188386]; paracetamol [PMID 33819548]; phenylmercury acetate [PMID 26272509, 27188386]; potassium chromate [PMID 22714537]; sodium arsenite [PMID 22714537, 29319823]; sunitinib [PMID 31533062]; testosterone [PMID 33359661]; trichostatin A [PMID 26272509, 27188386]; valproic acid [PMID 23179753, 24383497, 26272509, 27188386, 28001369]; vorinostat [PMID 26272509, 27188386].